MNXR130590: carbonyl reductase (NADPH)

Reaction: Unknown + NADPH = NADP(+) + prostaglandin B1
Not balanced or not checked.
Compounds:
- Unknown (MNXM1104963; sabiorkM:7)
- NADPH (MNXM738702; chebi:57783), C21H26N7O17P3, charge -4, SMILES NC(=O)C1=CN([C@@H]2O[C@H](COP(=O)([O-])OP(=O)([O-])OC[C@H]3O[C@@H](N4C=NC5=C4N=CN=C5N)[C@H](OP(=O)([O-])[O-])[C@@H]3O)[C@@H](O)[C@H]2O)C=CC1
- NADP(+) (MNXM5; chebi:58349), C21H25N7O17P3, charge -3, SMILES NC(=O)C1=CC=C[N+]([C@@H]2O[C@H](COP(=O)([O-])OP(=O)([O-])OC[C@H]3O[C@@H](N4C=NC5=C4N=CN=C5N)[C@H](OP(=O)([O-])[O-])[C@@H]3O)[C@@H](O)[C@H]2O)=C1
- prostaglandin B1 (MNXM78287; chebi:133393), C20H31O4, charge -1, SMILES CCCCC[C@H](O)/C=C/C1=C(CCCCCCC(=O)[O-])C(=O)CC1
EC numbers: 1.1.1.184 (carbonyl reductase (NADPH))

The same reaction in each source database:
- SABIO-RK 11549: NADP+ + Prostaglandin B1 = Unknown + H+ + NADPH
